A biochemical reaction

Equation
trans-4-Carboxymethylenebut-2-en-4-olide + H2O <=> 2-Maleylacetate

Compounds
* H2O (C00001, H2O)
* 2-Maleylacetate (C02222, C6H6O5)
* trans-4-Carboxymethylenebut-2-en-4-olide (C12838, C6H4O4)

Substrate-product pairs
* 2-Maleylacetate / trans-4-Carboxymethylenebut-2-en-4-olide (RC01018)

Pathways
* Chlorocyclohexane and chlorobenzene degradation (map00361)
* Microbial metabolism in diverse environments (map01120)

Name of this reaction: 4-carboxymethylenebut-2-en-4-olide lactonohydrolase
KEGG reaction R06838

Enzymes
* carboxymethylenebutenolidase (EC 3.1.1.45)

Orthologs
* carboxymethylenebutenolidase (clcD, K01061): human CMBL; budding yeast YDL086W; Arabidopsis AT2G32520; E. coli ysgA
